Organism: Caldicellulosiruptor saccharolyticus DSM 8903
Source: RegPrecise 3
Regulator type: Transcription factor
Regulation mode: repressor
Size: 9 genes in 1 operons
Method: comparative genomics reconstruction; positions are relative to the first gene's start codon

Regulated operons:
- hisZ-hisG-hisD-hisC-hisB-hisH-hisA-hisF-hisIE. Site: CACTTCATCATGATAAAGCA at -37 (score 5.6). Genes: hisZ (Csac_2027): ATP phosphoribosyltransferase regulatory subunit (EC 2.4.2.17); hisG (Csac_2026): ATP phosphoribosyltransferase catalytic subunit (EC 2.4.2.17); hisD (Csac_2025): Histidinol dehydrogenase (EC 1.1.1.23); hisC (Csac_2024): Histidinol-phosphate aminotransferase (EC 2.6.1.9); hisB (Csac_2023): Imidazoleglycerol-phosphate dehydratase (EC 4.2.1.19); hisH (Csac_2022): Imidazole glycerol phosphate synthase amidotransferase subunit (EC 2.4.2.-); hisA (Csac_2021): Phosphoribosylformimino-5-aminoimidazole carboxamide ribotide isomerase (EC 5.3.1.16); hisF (Csac_2020): Imidazole glycerol phosphate synthase cyclase subunit (EC 4.1.3.-); hisIE (Csac_2019): Phosphoribosyl-AMP cyclohydrolase (EC 3.5.4.19) / Phosphoribosyl-ATP pyrophosphatase (EC 3.6.1.31).

Regulon: HisR regulon
Biological process: Histidine biosynthesis
Effector: Histidine
Regulator family: TrpR
Regulator locus tag: Csac_2311
Regulog: HisR - Thermoanaerobacterales
